perfluorobutyric acid
Homo sapiens, Comparative Toxicogenomics Database, MeSH C033094

Perfluorobutyric acid results in increased expression of mRNA:
- ACACA, ATF4, ATF6, CDKN1A, CXCL8, ERN1, EXTL1, FGF23, GAL3ST1, HBQ1, HLA-DRB1, HLA-DRB5, HSPA5, IL24, IL6, KRT7, PTX, SERPINB2, TIMP2, TNF (PMID 36251517)
- ABCA1, CYP4A11, EHHADH, FASN, GPAM, HMGCS1, MTTP, NR1I2, NR1I3, SCD, SOD1, SREBF1 (PMID 35337807)
- ATG3, PIK3C3, PPARG (PMID 37806615)
- DDIT3 (PMID 39933616)
- PLIN2 (PMID 23567314)

Perfluorobutyric acid results in decreased expression of mRNA:
- A2M, APOB, CHST9, COL17A1, CXCL1, IL1B, MYL10, NUPR1, SDC2, SUSD2, TF, TIMP3, TMEM52B, ZBTB7C (PMID 36251517)
- ACTB, ANGPTL4, CPT1A, CYP1A1, TXNIP (PMID 23567314)

Perfluorobutyric acid affects the expression of mRNA:
- FABP1, FASN, SCD, SPP1 (PMID 36251517)

Perfluorobutyric acid results in increased activity of protein:
- NR1I2 (PMID 28115241)
- PPARA (PMID 23391484)
- PPARG (PMID 24998974)

Perfluorobutyric acid results in increased expression of protein:
- PPARA, SCD, SREBF1 (PMID 37806615)

Perfluorobutyric acid binds to protein:
- ALB (PMID 38518100)

Interactions in context:
- perfluorobutyric acid promotes the reaction [Dihydrotestosterone results in increased activity of AR protein] (PMID 29601859)
- perfluorobutyric acid inhibits the reaction [Estradiol results in increased expression of EGR3 mRNA] (PMID 33111528)
- [perfluorooctanoic acid co-treated with perfluorobutyric acid co-treated with perfluorotetradecanoic acid] results in increased expression of EIF4EBP1 protein (PMID 37806615)
- perfluorobutyric acid binds to [ESR1 protein binds to Estradiol] (PMID 33111528)
- [perfluorooctanoic acid co-treated with perfluorobutyric acid co-treated with perfluorotetradecanoic acid] results in decreased expression of FASN protein (PMID 37806615)
- [perfluorooctanoic acid co-treated with perfluorobutyric acid co-treated with perfluorotetradecanoic acid] results in increased expression of MAP1LC3B protein (PMID 37806615)
- [perfluorooctanoic acid co-treated with perfluorobutyric acid co-treated with perfluorotetradecanoic acid] results in decreased expression of PPARG protein (PMID 37806615)
- perfluorobutyric acid binds to and results in decreased activity of PTPN11 protein (PMID 27572461)
- [perfluorooctanoic acid co-treated with perfluorobutyric acid co-treated with perfluorotetradecanoic acid] results in decreased expression of SCD protein (PMID 37806615)
- [perfluorooctanoic acid co-treated with perfluorobutyric acid co-treated with perfluorotetradecanoic acid] results in decreased expression of SREBF1 protein (PMID 37806615)
- perfluorobutyric acid inhibits the reaction [Estradiol results in increased expression of TFF1 mRNA] (PMID 33111528)
- perfluorobutyric acid affects the reaction [Thyroxine binds to TTR protein] (PMID 27528273)

Effects on cell and tissue processes:
- perfluorobutyric acid inhibits the reaction [Estradiol results in increased intracellular estrogen receptor signaling pathway], in MCF-7 Cells (PMID 33111528)
- perfluorobutyric acid results in decreased intracellular estrogen receptor signaling pathway, in MCF-7 Cells (PMID 33111528)
- perfluorobutyric acid promotes the reaction [Oleic Acid results in increased lipid droplet formation], in Hepatocytes, Cell Line, Tumor (PMID 36251517)
- [perfluorooctanoic acid co-treated with perfluorobutyric acid co-treated with perfluorotetradecanoic acid] results in increased negative regulation of autophagy, in Liver, Stem Cells, Cell Line (PMID 37806615)
- perfluorobutyric acid promotes the reaction [regorafenib results in increased negative regulation of cellular metabolic process], in Hepatocytes, Cell Line, Tumor (PMID 36251517)
- perfluorobutyric acid promotes the reaction [Sorafenib results in increased negative regulation of cellular metabolic process], in Hepatocytes, Cell Line, Tumor (PMID 36251517)
- perfluorobutyric acid results in increased positive regulation of cell population proliferation, in Liver, Hepatocytes (PMID 35337807)
- perfluorobutyric acid results in increased positive regulation of cell population proliferation, in Hepatocytes, Cell Line, Tumor (PMID 36251517)
- perfluorobutyric acid results in increased positive regulation of cellular metabolic process, in Hepatocytes, Cell Line, Tumor (PMID 36251517)
- perfluorobutyric acid results in increased positive regulation of endoplasmic reticulum unfolded protein response, in Hepatocytes, Cell Line, Tumor (PMID 36251517)
- perfluorobutyric acid results in increased positive regulation of lipid storage, in Liver, Hepatocytes (PMID 35337807)
- perfluorobutyric acid results in increased positive regulation of reactive oxygen species biosynthetic process, in Hep G2 Cells (PMID 36075290)
- perfluorobutyric acid results in increased positive regulation of reactive oxygen species biosynthetic process, in Hepatocytes, Cell Line, Tumor (PMID 36251517)
- perfluorobutyric acid affects triglyceride metabolic process, in Liver, Cell Line, Tumor (PMID 38117326)
- [perfluorobutyric acid affects triglyceride metabolic process] which results in increased abundance of Triglycerides, in Liver, Cell Line, Tumor (PMID 38117326)
